Organism: Symbiobacterium thermophilum (strain DSM 24528 / JCM 14929 / IAM 14863 / T)

Sub-pathway: S-adenosylmethioninamine from S-adenosyl-L-methionine
Step 1 of 1: S-adenosylmethionine decarboxylase proenzyme, gene speH (STH421), UniProt Q67SD7, EC 4.1.1.50
  S-adenosyl-L-methionine + H(+) = S-adenosyl 3-(methylsulfanyl)propylamine + CO2 [RHEA:15981]
  Cofactors: pyruvate
  Evidence for the pathway: by sequence model

Pathway: S-adenosylmethioninamine biosynthesis (amine and polyamine biosynthesis) in Symbiobacterium thermophilum (strain DSM 24528 / JCM 14929 / IAM 14863 / T).
